Pear1 (MGI:MGI:1920432)
GO-CAM causal activity model. Organism: Mus musculus.

Annotated activities:
- Pear1 acts causally upstream of or within recognition of apoptotic cell [PMID 19915564]
Other statements:
- Pear1 (located in phagocytic cup (part of perineuronal satellite cell; part of dorsal root ganglion)) [PMID 19915564]